TPP1 (Homo sapiens): relations recorded in PhosphoSitePlus

TPP1 has its phosphorylation controlled by CDK1 [PMID 18234856].